Regulon: HrcA regulon
Species: Acidovorax avenae subsp. citrulli AAC00-1
Database: RegPrecise 3
Biological process: Heat shock response
Effector: Heat shock
Regulator family: HrcA
Regulator locus tag: Aave_3593
Regulog: HrcA - Comamonadaceae
Regulator type: Transcription factor
Regulation mode: repressor
Size: 3 genes in 2 operons
Method: comparative genomics reconstruction; positions are relative to the first gene's start codon

Regulated operons:
Operon rpoH
  Site: TTAGCACTCCCTCCAAGAGACTGCTAA at -57 (score 6.5)
  rpoH (Aave_3894): Heat shock response RNA polymerase sigma factor RpoH (Sigma 32)
Operon groS-groL
  Site: TTAGCACTCGAAGCGGACGAGTGCTAA at -123 (score 6.9)
  groS (Aave_0946): Heat shock protein 60 family co-chaperone GroES
  groL (Aave_0945): Heat shock protein 60 family chaperone GroEL
